Automatic matches of the figure's words to Homo sapiens gene names (unchecked): SOX21, SOX2, BRAF
Automatic matches of the figure's words to Mus musculus gene names (unchecked): Sox21, Sox2, Braf

Caption: Schematic representation of the proposed signaling cascade in which MAPK/PI3K pathway activation, driven by BRafV600E overactivation and Pten deletion, induces Sox2 phosphorylation at the T118 residue, leading to protein stabilization in aNSPCs. Dashed arrows indicate potential kinases responsible for Sox2 phosphorylation at T118. Question marks indicate potential intermediate mediators. HMG high mobility group, TAD trans activating domain
Paper: Sox2 protein stability is enhanced by BRafV600E and Pten deletion in adult neural stem/progenitor cells. Eugenia Guida, et al. NPJ Precis Oncol. 2026;10(NA). PMC13280168, F8
Pathway figure: BRafV600E and Pten deletion promote Sox2 stabilization in aNSPCs
